A KEGG ortholog group

## Functional classification
KEGG Orthology (KO) > Brite Hierarchies > Protein families: genetic information processing > Chaperones and folding catalysts
Chaperones and folding catalysts > Heat shock proteins > HSP100

The ortholog described above: ATP-dependent Clp protease ATP-binding subunit ClpL
KEGG ortholog K04086
Symbol: clpL

## Cross-references
COG: COG0542

## References
Frees D et al. Clp ATPases are required for stress tolerance, intracellular replication and biofilm formation in Staphylococcus aureus. Mol Microbiol 54:1445-62 (2004) PMID:15554981
